# Fgfr1-Kal1 complex

Organism: Rattus norvegicus
Source: CORUM
Cell line: brain
Purification: coimmunoprecipitation
Reference: PMID 17186267

The authors propose that during the initial steps of olfactory bulb formation, anosmin-1 cooperates with FGFR1 to promote functional FGF-signalling that in turn promotes olfactory bulb development.

Subunits (2):
- Fgfr1 (Fibroblast growth factor receptor 1): Fibroblast growth factor receptor 1
- Wfdc17 (WAP four-disulfide core domain 17): Anosmin 1

Functions: sensory perception of smell; brain development
Disease: KAL1 and FGFR1 are involved in Kallmann syndrome.
